Organism: Pseudomonas aeruginosa PAO1
Location: Cytoplasmic Membrane
General function: transmembrane transport, transport
Specific function: transporter activity

Protein: probable major facilitator superfamily (MFS) transporter probable MFS transporter (PA1316)